Isoflavonoid Biosynthesis (MetaCyc pathway class)

ModelSEED biochemistry holds 166 reactions in this class.

Broader classes: Flavonoid Biosynthesis; Phenylpropanoid Derivative Biosynthesis; Secondary Metabolite Biosynthesis

Narrower classes: Isoflavonoid Phytoalexin Biosynthesis; Rotenoid Biosynthesis

Pathways whose reactions all fall in this class (32):
- (+)-pisatin biosynthesis (8 reactions)
- (-)-glycinol biosynthesis (8 reactions)
- (-)-maackiain biosynthesis (12 reactions)
- (-)-medicarpin biosynthesis (5 reactions)
- 6,7,4'-trihydroxyisoflavone biosynthesis (5 reactions)
- afrormosin conjugates interconversion (5 reactions)
- biochanin A conjugates interconversion (7 reactions)
- calycosin 7-O-glucoside biosynthesis (1 reactions)
- coumestrol biosynthesis (8 reactions)
- daidzein conjugates interconversion (7 reactions)
- dalcochinin biosynthesis (3 reactions)
- dalpatein and dalnigrein biosynthesis (4 reactions)
- formononetin biosynthesis (4 reactions)
- formononetin conjugates interconversion (7 reactions)
- genistein conjugates interconversion (7 reactions)
- genistin gentiobioside biosynthesis (1 reactions)
- glyceollin biosynthesis (8 reactions)
- isoflavonoid biosynthesis I (6 reactions)
- isoflavonoid biosynthesis II (15 reactions)
- kievitone biosynthesis (4 reactions)
- maackiain conjugates interconversion (7 reactions)
- medicarpin conjugates interconversion (7 reactions)
- phaseollin biosynthesis (2 reactions)
- rot-2'-enonate biosynthesis (8 reactions)
- rotenoid biosynthesis I (10 reactions)
- rotenoid biosynthesis II (6 reactions)
- superpathway of formononetin derivative biosynthesis (24 reactions)
- superpathway of isoflavonoids (via naringenin) (26 reactions)
- superpathway of pterocarpan biosynthesis (via daidzein) (19 reactions)
- superpathway of pterocarpan biosynthesis (via formononetin) (27 reactions)
- vestitol and sativan biosynthesis (2 reactions)
- wighteone and luteone biosynthesis (7 reactions)